A pathway in Drosophila melanogaster.

Steps of the pathway (the order is not curated; it follows the arrows of the diagram):
1. Triacylglycerol -> Glycerol
2. Triacylglycerol -> Fatty Acid
3. Glycerol -> L-Glycerol-3-Phosphate
4. L-Glycerol-3-Phosphate -> Dihydroxyacetone Phosphate
5. Dihydroxyacetone Phosphate -> Glyceraldehyde-3-Phosphate
6. Glyceraldehyde-3-Phosphate -> [See Glycolysis MAPP] (dashed line)
7. Fatty Acid -> Acyl-CoA
8. Acyl-CoA -> Palmitoyl-CoA
9. Palmitoyl-CoA -> CG7461 (Acadvl)
10. CG7461 (Acadvl) -> Trans-Hexadecanoyl-CoA
11. Trans-Hexadecanoyl-CoA -> (S)-3-Hydroxyhexadecanoyl-CoA
12. (S)-3-Hydroxyhexadecanoyl-CoA -> 3-Oxopalmitoyl-CoA
13. 3-Oxopalmitoyl-CoA -> Acetyl-CoA
14. 3-Oxopalmitoyl-CoA -> Myristoyl-CoA
15. Acetyl-CoA -> [See TCA Cycle MAPP] (dashed line)
16. Myristoyl-CoA -> ACADL
17. ACADL -> Trans-Tetradex-2-enoyl-CoA
18. Trans-Tetradex-2-enoyl-CoA -> (S)-3-Hydroxytetradecanoyl-CoA
19. (S)-3-Hydroxytetradecanoyl-CoA -> Dxotetradecanoyl-CoA
20. Dxotetradecanoyl-CoA -> Acetyl-CoA
21. Dxotetradecanoyl-CoA -> Lauroyl-CoA
22. Lauroyl-CoA -> ACADL
23. ACADL -> 2-trans-dodecenoyl-CoA
24. 2-trans-dodecenoyl-CoA -> (S)-3-Hydroxydodexanonyl-CoA
25. (S)-3-Hydroxydodexanonyl-CoA -> 3-Oxododexanoyl-CoA
26. 3-Oxododexanoyl-CoA -> Decanoyl-CoA
27. 3-Oxododexanoyl-CoA -> Acetyl-CoA
28. Decanoyl-CoA -> [See Beta Oxidation 2 MAPP] (dashed line)

Also drawn, without a connecting line: LIPC; LPL; CG11055 (Hsl); CG31871; CG5295 (bmm); AcCoAS; CG7995 (Gk2); CG3961; Gyk (Gk1); l(2)44DEa (Acsl); ACSL4; ACSL5; ACSL6; CG4389 (Mtpalpha); l(2)k05713 (Gpo1); Thiolase (Mtpbeta); CG6543 (Echs1); CG1041 (CRAT); CPTI (whd); Tpi; CHKB; CG2107 (CPT2); HADHSC; colt; CPT1B

Gene products (18): whd, Mtpalpha, Mtpbeta, Gpo1, CG3961, bmm, CG31871, Acadvl, CPT2, Gk1, Gk2, Hsl, Tpi, CRAT, Echs1, AcCoAS, Acsl, colt

Small molecules: Triacylglycerol, L-Glycerol-3-Phosphate, Acetyl-CoA, 3-Oxododexanoyl-CoA, Dihydroxyacetone Phosphate, (S)-3-Hydroxydodexanonyl-CoA, Decanoyl-CoA, 2-trans-dodecenoyl-CoA, Lauroyl-CoA, Trans-Tetradex-2-enoyl-CoA, Trans-Hexadecanoyl-CoA, Acyl-CoA, (S)-3-Hydroxytetradecanoyl-CoA, Myristoyl-CoA, Fatty Acid, Dxotetradecanoyl-CoA, 3-Oxopalmitoyl-CoA, Glyceraldehyde-3-Phosphate, Palmitoyl-CoA, (S)-3-Hydroxyhexadecanoyl-CoA, Glycerol

Pathway name: Fatty acid beta-oxidation 1
Drosophila melanogaster pathway, WikiPathways WP39
Classified as: fatty acid beta degradation pathway

Linked pathways: See TCA Cycle MAPP; See Beta Oxidation 2 MAPP; See Glycolysis MAPP
Diagram labels: Lipases